Organism: Homo sapiens
Assembly: Heterohexamer

Components:
- TNF processed chain (Tumor necrosis factor, UniProt P01375-PRO_0000034424), 1 copy
- TNFRSF1B processed chain (Tumor necrosis factor receptor superfamily member 1B, UniProt P20333-PRO_0000034548), 3 copies

Disease: Association between a variant in TNFRSF1B gene and antineutrophil cytoplasmic antibody (ANCA) levels in patients with IBD [EFO:0003767].
Evidence: physical interaction evidence used in manual assertion (ECO:0000353); wwpdb:3ALQ
References: PMID 21081755, PMID 33495445, PMID 32671059, PMID 34712661, PMID 33324405, PMID 36380021, PMID 32518229, PMID 33495441, PMID 30755793, PMID 29725328

Complex: sTNF:TNR1B receptor-ligand complex
Complex Portal accession: CPX-2805
Also called: Tumour necrosis factor ligand superfamily member 2 (TNF-a) receptor complex; TNFA-CD120b complex; TNF-alpha ligand-receptor-2 complex; TNFA-TNFR2 complex; Cachectin ligand-receptor complex

Complex formed on the binding of the soluble form of the pro-inflammatory cytokine, Tumour necrosis factor alpha (sTNFa, CPX-8826) to its type-2 receptor (TNFRSF1B, P20333). TNF, a key regulator of T regulatory cells, is mainly secreted by macrophages, T helper 1 and natural killer cells, and while TNFRSF1A (P19438) is ubiquitously expressed, TNFRSF1B is mainly expressed by immune cells, neurons and endothelial cells. TNFRSF1B is similar in its extracellular structure to TNFRSF1A at the mTNF (transmembrane TNF, CPX-8931) and sTNF binding sites, but it lacks the death domain (DD) found in TNFRSF1A that is central to its intracellular signalling activities. Instead, TNFRSF1B holds a TNF receptor associated factor (TRAF) binding site, allowing it to interact directly with TRAF2 and TRAF1 or TRAF3. Lacking the DD, TNFRSF1B cannot trigger cell death, instead uses TRAF to activate the NF-KB and MAPK signalling cascade, most frequently resulting in cell proliferation and survival. sTNF is relatively poor at activating TNFRSF1B but complex formation between mTNF and TNFRSF1B can induce reverse signalling where TNFRSF1B binding mTNF results in phosphorylation within the ligand-bearing cell, resulting in triggering the NF-KB signalling cascade. TNF-TNFRSF1B activation indirectly influences the formation of TNF-TNFRSF1A signalling complexes and the cross-talk between the receptor complexes is central to cell-survival, proliferation or death.

Properties: The rigid proline-rich stalk of mTNF renders it the preferred binding partner of TNFRSF1B. Binding mTNF alters the organization of TNFRSF1B monomers in such a way that inhibits its ability to bind sTNF. TNFRSF1A and TNFRSF1B are expressed as pre-assembled trimers and share a similar structural arrangement with an N-terminal extracellular domain (ECD) composed of four cysteine-rich domains (CRDs) and an alpha-helical transmembrane domain but differ in their cytoplasmic domain significantly, with TNFRSF1B lacking the DD present in TNFRSF1A.

Gene Ontology: inflammatory response (GO:0006954); tumor necrosis factor-mediated signaling pathway (GO:0033209); plasma membrane (GO:0005886); tumor necrosis factor binding (GO:0043120); tumor necrosis factor receptor activity (GO:0005031)